# USP37 (ubiquitin specific peptidase 37)

Organism: Homo sapiens
Source: PhosphoSitePlus regulatory sites

Modified sites with a known effect (1):
- S628 phosphorylation: MVNSCITsPSTPSKK | domain UCH | function: protein stabilization; ubiquitination; enzymatic activity, induced | process: cell cycle regulation; carcinogenesis, induced; cell growth, induced | note: inhibits ubiquitination of itself and induces ERK1/2 deubiquitination;  induces deubiquitination | PMID 21596315; 37955924

Protein type: DEUBIQUITINASE; EC 3.4.19.12; Protease; Ubiquitin conjugating system; Ubiquitin-specific protease
UniProt: Q86T82
